Type: protein
Organism: Homo sapiens

Targets:
1. [this protein] is a component of U1 snRNP complex (complex). PMID 30765414
2. [this protein] is a component of U2 snRNP complex (complex). PMID 30765414
3. [this protein] is a component of U4/U6.U5 snRNP complex (complex). PMID 30765414

Regulator: SNRPE
Identifier: P62304
Protein name: Small nuclear ribonucleoprotein E